MSN (moesin)
Homo sapiens, CollecTRI2

Regulator class: other regulator or complex
Content: signed links from curated resources and from text mining of abstracts (ExTRI2); counts in brackets are statements of an increase or a decrease

Activated targets (1):
- ICAM1 (intercellular adhesion molecule 1): GOA; PMID 23264465
